Complex: Heparanase complex
Organism: Mus musculus
Complex Portal accession: CPX-363
Also called: HPA1 complex
Assembly: Heterodimer

An endo-beta-D-glucuronidase of the glycoside hydrolase 79 (GH79) family complex that cleaves the extracellular matrix heparan sulfate proteoglycans (HSPGs) into HS side chains and core proteoglycans. Selectively cleaves the linkage between a glucuronic acid unit and an N-sulfo glucosamine unit of HSPGs carrying either a 3-O-sulfo, a 6-O-sulfo or a 2-O-sulfo group, but not linkages between a glucuronic acid unit and a 2-O-sulfated iduronic acid moiety. HS sulfation serves as a molecular signal that directs heparanase to cleave only certain glycan sites and acts as mechanistic handles by which the enzyme can prize open the substrate HS helix and more effectively access the trisaccharide cleavage site via heparanase-binding induced distortion of the substrate helix. Present in a variety of cellular locations where it performs an essential housekeeping role in catabolic processing of internalized HSPGs and at the cell surface or released into the ECM where it participates in ECM degradation and remodeling. HSPGs ensure that bioactive molecules such as growth factors, chemokines, lipoproteins, and enzymes are localized to the cell surface and ECM and function in the control of normal and pathological processes. These include morphogenesis, osteogenesis, hair follicle inner root sheath differentiation and hair homeostasis, wound healing, shedding of syndecans, inflammation, pre-eclampsia, autoimmunity, cell proliferation and migration associated with metastasis, endothelial invasion and angiogenesis. Cleavage of HSPGs is likely to release these regulators that can alter the functional state of tissues and provide a mechanism by which cells can respond rapidly to changes in the extracellular environment. The proliferative advantages conferred by heparanase lead to its up-regulation in tumors in a variety of tissues, and its over-expression correlates strongly with metastasis and worsened clinical prognoses. Also acts as pro-coagulant by increasing the generation of activation factor X in the presence of tissue factor and activation factor VII. Increases cell adhesion to the extracellular matrix (ECM) independent of its enzymatic activity. HPSE is the only mammalian gene so far identified to have heparanase activity.

Properties: Secreted as a latent enzyme and internalized into late endosomes or lysosomes where it is subjected to proteolytic cleavage and activation. Cleavage at Glu101-Pro102 and Gln149-Lys150 yields an N-terminal 8 kDa and a C-terminal 50 kDa polypeptide that combine to form the catalytic site. Subsequent exocytosis transports the heparanase to its target sites. Prior to cleavage, the linker between the the 8 kD and 50 kD proteolytic chains acts as a steric block. Residues Glu-217 and Glu-353, located in the catalytic cleft, are crucial for its heparanase activity having been identified as the catalytic nucleophile and acid-base of HPSE.

Gene Ontology: autophagosome (GO:0005776); positive regulation of substrate adhesion-dependent cell spreading (GO:1900026); positive regulation of blood coagulation (GO:0030194); inflammatory response (GO:0006954); positive regulation of cell migration (GO:0030335); Factor XII activation (GO:0002542); heparanase complex (GO:1904974); heparan sulfate proteoglycan catabolic process (GO:0030200); positive regulation of cell proliferation (GO:0008284); positive regulation of angiogenesis (GO:0045766); positive regulation of cell-matrix adhesion (GO:0001954); endosome (GO:0005768); extracellular region (GO:0005576); positive regulation of extracellular matrix disassembly (GO:0090091); heparanase activity (GO:0030305); heparan sulfate proteoglycan binding (GO:0043395); positive regulation of autophagy (GO:0010508)

Components:
- Hpse processed chain (Heparanase, UniProt Q6YGZ1-PRO_0000042263), 1 copy
- Hpse processed chain (Heparanase, UniProt Q6YGZ1-PRO_0000042265), 1 copy

Agonists: calcium atom (CHEBI:22984); magnesium atom (CHEBI:25107)
Antagonists: heparin (CHEBI:28304)
EC: 3.2.1.166
Evidence: biological system reconstruction evidence based on orthology evidence used in manual assertion (ECO:0005544)
References: PMID 25732677